# Lamc2
Organism: Mus musculus
Protein name: Laminin subunit gamma-2

Ligands in cell-cell communication lists:
Dag1 (Dystroglycan 1): listed by Baccin 2020; ecm ligand; curators' verdict: correct; PMID 7925941